One subsystem of sintGEM, a genome-scale metabolic model of Sungouiella intermedia: 52 reactions and 27 genes.

reaction | equation | compartment | EC | gene rule | PMID
2-oxo-4-methyl-3-carboxypentanoate decarboxylation | (2S)-2-isopropyl-3-oxosuccinate + H+ -> 4-methyl-2-oxopentanoate + CO2 | cytoplasm | 2.6.1.42 | YHR208W | -
leucine transaminase | 2-oxoglutarate + L-leucine <-> 4-methyl-2-oxopentanoate + L-glutamate | cytoplasm | 2.6.1.42 | YHR208W | 9748245
2-aminoadipate transaminase | 2-oxoadipic acid + L-glutamate <-> 2-oxoglutarate + L-2-aminoadipate | cytoplasm | 2.6.1.39, 2.6.1.57, 2.6.1.7 | YER152C or YGL202W or YJL060W | 10714900, 19342587
aspartate transaminase | 2-oxoglutarate + L-aspartate <-> L-glutamate + oxaloacetate | cytoplasm | 2.6.1.1 | YLR027C or YKL106W | 1859361
isoleucine transaminase | 2-oxoglutarate + L-isoleucine <-> (S)-3-methyl-2-oxopentanoate + L-glutamate | cytoplasm | 2.6.1.42 | YHR208W | 8798704
phenylalanine transaminase | 2-oxoglutarate + L-phenylalanine <-> keto-phenylpyruvate + L-glutamate | cytoplasm | 2.6.1.39, 2.6.1.57 | YGL202W | 9491082, 9491083
tyrosine transaminase | 3-(4-hydroxyphenyl)pyruvate + L-glutamate <-> 2-oxoglutarate + L-tyrosine | cytoplasm | 2.6.1.39, 2.6.1.57 | YGL202W | 9491082, 9491083
L-erythro-4-hydroxyglutamate:2-oxoglutarate aminotransferase | 2-oxoglutarate + erythro-4-hydroxy-L-glutamic acid -> 4-hydroxy-2-oxoglutarate + L-glutamate | cytoplasm | 2.6.1.1 | YLR027C | -
valine transaminase | 2-oxoglutarate + L-valine <-> 3-methyl-2-oxobutanoate + L-glutamate | cytoplasm | 2.6.1.42 | YHR208W | 9748245
2-isopropylmalate synthase | 3-methyl-2-oxobutanoate + acetyl-CoA + H2O -> 2-isopropylmalate + CoA + H+ | cytoplasm | 2.3.3.13 | YNL104C or YNL104C | 6090272
2-isopropylmalate hydratase | 2-isopropylmaleic acid + H2O <-> 2-isopropylmalate | cytoplasm | 4.2.1.33 | YGL009C | 3071717
tryptophan transaminase | 2-oxoglutarate + L-tryptophan -> indole-3-pyruvate + L-glutamate | cytoplasm | 2.6.1.39, 2.6.1.57 | YGL202W | 9491082, 9491083
2-oxo-4-methyl-3-carboxypentanoate decarboxylation | (2S)-2-isopropyl-3-oxosuccinate + H+ -> 4-methyl-2-oxopentanoate + CO2 | mitochondrion | 2.6.1.42 | YHR208W | -
leucine transaminase | 2-oxoglutarate + L-leucine <-> 4-methyl-2-oxopentanoate + L-glutamate | mitochondrion | 2.6.1.42 | YHR208W | 8798704
acteylornithine transaminase | 2-acetamido-5-oxopentanoate + L-glutamate -> 2-oxoglutarate + N(2)-acetyl-L-ornithine | mitochondrion | 2.6.1.11 | YOL140W | -
isoleucine transaminase | 2-oxoglutarate + L-isoleucine <-> (S)-3-methyl-2-oxopentanoate + L-glutamate | mitochondrion | 2.6.1.42 | YHR208W | 8798704
aspartate transaminase | L-glutamate + oxaloacetate -> 2-oxoglutarate + L-aspartate | mitochondrion | 2.6.1.1 | YKL106W | 1482685
L-alanine transaminase | 2-oxoglutarate + L-alanine <-> L-glutamate + pyruvate | mitochondrion | 2.6.1.2 | YLR089C | -
N-acteylglutamate synthase | acetyl-CoA + L-glutamate <-> CoA + H+ + N-acetyl-L-glutamate | mitochondrion | 2.3.1.1, 2.3.1.35 | YJL071W or YMR062C | -
acetylglutamate kinase | ATP + N-acetyl-L-glutamate -> ADP + N-acetyl-L-gamma-glutamyl phosphate | mitochondrion | 1.2.1.38, 2.7.2.8 | YER069W | -
N-acetyl-g-glutamyl-phosphate reductase | H+ + N-acetyl-L-gamma-glutamyl phosphate + NADPH -> 2-acetamido-5-oxopentanoate + NADP(+) + phosphate | mitochondrion | 1.2.1.38, 2.7.2.8 | YER069W | -
isocitrate dehydrogenase | isocitrate + NADP(+) -> 2-oxoglutarate + CO2 + NADPH | mitochondrion | 1.1.1.42 | YDL066W or YDL066W | 1989987, 8099357
L-erythro-4-hydroxyglutamate:2-oxoglutarate aminotransferase | 2-oxoglutarate + erythro-4-hydroxy-L-glutamic acid -> 4-hydroxy-2-oxoglutarate + L-glutamate | mitochondrion | 2.6.1.1 | YKL106W | -
ornithine transacetylase | L-glutamate + N(2)-acetyl-L-ornithine -> N-acetyl-L-glutamate + ornithine | mitochondrion | 2.3.1.1, 2.3.1.35 | YMR062C | -
valine transaminase, mitochondiral | 2-oxoglutarate + L-valine <-> 3-methyl-2-oxobutanoate + L-glutamate | mitochondrion | 2.6.1.42 | YHR208W | 9748245
2-isopropylmalate synthase | 3-methyl-2-oxobutanoate + acetyl-CoA + H2O -> 2-isopropylmalate + CoA + H+ | mitochondrion | 2.3.3.13 | YNL104C or YNL104C | 6090272
homocitrate synthase | 2-oxoglutarate + acetyl-CoA + H2O -> CoA + H+ + homocitrate | mitochondrion | 2.3.3.14 | YDL131W or YDL131W | -
2-methylcitrate dehydratase | homocitrate <-> but-1-ene-1,2,4-tricarboxylic acid + H2O | mitochondrion | 4.2.1.36 | YDR234W or YDR234W | 5908136
homoacontinate hydratase | but-1-ene-1,2,4-tricarboxylic acid + H2O <-> homoisocitrate | mitochondrion | 4.2.1.36 | YDR234W or YJL200C or YJL200C or YDR234W | 2507177
homoisocitrate dehydrogenase | homoisocitrate + NAD -> 2-oxoadipic acid + CO2 + H+ + NADH | mitochondrion | 1.1.1.87 | YIL094C | 10714900
2-aceto-2-hydroxybutanoate synthase | 2-oxobutanoate + H+ + pyruvate -> (S)-2-acetyl-2-hydroxybutanoate + CO2 | mitochondrion | 2.2.1.6 | (YCL009C and YMR108W) or YMR108W | 8972574
ketol-acid reductoisomerase (2-aceto-2-hydroxybutanoate) | (S)-2-acetyl-2-hydroxybutanoate + H+ + NADPH -> (2R,3R)-2,3-dihydroxy-3-methylpentanoate + NADP(+) | mitochondrion | 1.1.1.86 | YLR355C | 3027658
dihydroxy-acid dehydratase (2,3-dihydroxy-3-methylpentanoate) | (2R,3R)-2,3-dihydroxy-3-methylpentanoate -> (S)-3-methyl-2-oxopentanoate + H2O | mitochondrion | 4.2.1.9 | YJR016C | 14576278
acetolactate synthase | H+ + 2 pyruvate -> 2-acetyllactic acid + CO2 | mitochondrion | 2.2.1.6 | (YCL009C and YMR108W) or YMR108W | 8972574
acetohydroxy acid isomeroreductase | 2-acetyllactic acid + H+ + NADPH -> (R)-2,3-dihydroxy-3-methylbutanoate + NADP(+) | mitochondrion | 1.1.1.86 | YLR355C | 8972574
dihydroxy-acid dehydratase (2,3-dihydroxy-3-methylbutanoate) | (R)-2,3-dihydroxy-3-methylbutanoate -> 3-methyl-2-oxobutanoate + H2O | mitochondrion | 4.2.1.9 | YJR016C | 14576278
3-isopropylmalate dehydratase | (2R,3S)-3-isopropylmalate <-> 2-isopropylmaleic acid + H2O | cytoplasm | 4.2.1.33 | YGL009C | 3071717
aspartate kinase | ATP + L-aspartate -> 4-phospho-L-aspartate + ADP | cytoplasm | 2.7.2.4 | YER052C | 9315655
aspartate-semialdehyde dehydrogenase | 4-phospho-L-aspartate + H+ + NADPH -> L-aspartate 4-semialdehyde + NADP(+) + phosphate | cytoplasm | 1.2.1.11 | YDR158W | 2570346
isocitrate dehydrogenase (NADP) | isocitrate + NADP(+) -> 2-oxoglutarate + CO2 + NADPH | cytoplasm | 1.1.1.42 | YDL066W or YDL066W | 9175438
citrate synthase | acetyl-CoA + H2O + oxaloacetate -> citrate + CoA + H+ | mitochondrion | 2.3.3.1 | YNR001C | 9140965
citrate to cis-aconitate(3-) | citrate <-> cis-aconitate + H2O | mitochondrion | 4.2.1.3 | YJL200C or YJL200C | 21623372
cis-aconitate(3-) to isocitrate | cis-aconitate + H2O <-> isocitrate | mitochondrion | 4.2.1.3 | YJL200C or YJL200C | 21623372
isocitrate dehydrogenase (NAD+) | isocitrate + NAD -> 2-oxoglutarate + CO2 + NADH | mitochondrion | 1.1.1.41 | YNL037C and YOR136W | 1644826
citrate to cis-aconitate(3-), cytoplasmic | citrate <-> cis-aconitate + H2O | cytoplasm | 4.2.1.3 | YJL200C or YJL200C | 15975908
cis-aconitate(3-) to isocitrate | cis-aconitate + H2O <-> isocitrate | cytoplasm | 4.2.1.3 | YJL200C or YJL200C | 15975908
homocitrate synthase | 2-oxoglutarate + acetyl-CoA + H2O -> CoA + H+ + homocitrate | nucleus | 2.3.3.14 | YDL131W or YDL131W | -
isocitrate dehydrogenase (NADP+), peroxisomal | isocitrate + NADP(+) -> 2-oxoglutarate + CO2 + NADPH | peroxisome | 1.1.1.42 | YDL066W or YDL066W | 9175438
aspartate transaminase | 2-oxoglutarate + L-aspartate <-> L-glutamate + oxaloacetate | peroxisome | 2.6.1.1 | YLR027C | 9288922
tyrosine transaminase | 3-(4-hydroxyphenyl)pyruvate + L-glutamate -> 2-oxoglutarate + L-tyrosine | peroxisome | 2.6.1.1 | YLR027C | -
L-erythro-4-hydroxyglutamate:2-oxoglutarate aminotransferase | 2-oxoglutarate + erythro-4-hydroxy-L-glutamic acid -> 4-hydroxy-2-oxoglutarate + L-glutamate | peroxisome | 2.6.1.1 | YLR027C | -
citrate synthase, peroxisomal | acetyl-CoA + H2O + oxaloacetate -> citrate + CoA + H+ | peroxisome | 2.3.3.16 | YNR001C | 10587442

Subsystem: 2-Oxocarboxylic acid metabolism